Organism: Saccharomyces cerevisiae S288C
Source: Saccharomyces Genome Database (part 2 of 4)

- UTR2 (YEL040W), chitin transglycosylase UTR2: chromatin immunoprecipitation-chip, cellular response to heat
- RPL12A (YEL054C), 60S ribosomal protein uL11 RPL12A: chromatin immunoprecipitation-chip, cellular response to heat
- SDD1 (YEL057C), Sdd1p: chromatin immunoprecipitation-chip, cellular response to heat
- PRB1 (YEL060C), proteinase B: chromatin immunoprecipitation-chip, cellular response to heat
- NPR2 (YEL062W), nitrogen permease regulating protein NPR2: chromatin immunoprecipitation-chip, cellular response to heat
- HPA3 (YEL066W), D-amino-acid N-acetyltransferase: chromatin immunoprecipitation-chip, cellular response to heat
- MNN1 (YER001W), alpha-1,3-mannosyltransferase MNN1: chromatin immunoprecipitation-chip, cellular response to heat
- SEC3 (YER008C), GTP-Rho binding exocyst subunit SEC3: chromatin immunoprecipitation-chip, cellular response to heat
- NTF2 (YER009W), Ran GTPase-binding protein NTF2: chromatin immunoprecipitation-chip, cellular response to heat
- HEM14 (YER014W), oxygen-dependent protoporphyrinogen oxidase: chromatin immunoprecipitation-chip, cellular response to heat
- SBH2 (YER019C-A), Arf family guanine nucleotide exchange factor SBH2: chromatin immunoprecipitation-chip, cellular response to heat
- GPA2 (YER020W), guanine nucleotide-binding protein subunit alpha: chromatin immunoprecipitation-chip, cellular response to heat
- RPN3 (YER021W), proteasome regulatory particle lid subunit RPN3: chromatin immunoprecipitation-chip, cellular response to heat
- FIR1 (YER032W), Fir1p: chromatin immunoprecipitation-chip, cellular response to heat
- HVG1 (YER039C), putative GDP-mannose transporter: chromatin immunoprecipitation-chip, cellular response to heat
- YER039C-A, uncharacterized protein: chromatin immunoprecipitation-chip, cellular response to heat
- GLN3 (YER040W), nitrogen-responsive transcriptional regulator GLN3: chromatin immunoprecipitation-chip, cellular response to heat
- ACA1 (YER045C), Aca1p: chromatin immunoprecipitation-chip
- SPO73 (YER046W), Spo73p: chromatin immunoprecipitation-chip
- ISD11 (YER048W-A), Isd11p: chromatin immunoprecipitation-chip, cellular response to heat
- JHD1 (YER051W): chromatin immunoprecipitation-chip, cellular response to heat
- HOM3 (YER052C), aspartate kinase: chromatin immunoprecipitation-chip, cellular response to heat
- FCY21 (YER060W), purine-cytosine permease: chromatin immunoprecipitation-chip, cellular response to heat
- THO1 (YER063W), Tho1p: chromatin immunoprecipitation-chip, cellular response to heat
- RRT13 (YER066W), Rrt13p: chromatin immunoprecipitation-chip, cellular response to heat
- MOT2 (YER068W), CCR4-NOT core ubiquitin-protein ligase subunit MOT2: chromatin immunoprecipitation-chip, cellular response to heat
- YER079W, uncharacterized protein: chromatin immunoprecipitation-chip, cellular response to heat
- AIM9 (YER080W), Aim9p: chromatin immunoprecipitation-chip, cellular response to heat
- IES5 (YER092W), Ies5p: chromatin immunoprecipitation-chip, cellular response to heat
- TSC11 (YER093C), TORC2 complex subunit TSC11: chromatin immunoprecipitation-chip, cellular response to heat
- UBC6 (YER100W), E2 ubiquitin-conjugating protein UBC6: chromatin immunoprecipitation-chip, cellular response to heat
- FLO8 (YER109C), pseudo: chromatin immunoprecipitation-chip, cellular response to heat
- SHO1 (YER118C), osmosensor SHO1: chromatin immunoprecipitation-chip, cellular response to heat
- GLO3 (YER122C), ADP-ribosylation factor GTPase-activating protein: chromatin immunoprecipitation-chip, cellular response to heat
- YCK3 (YER123W), casein kinase YCK3: chromatin immunoprecipitation-chip, cellular response to heat
- YER137C, uncharacterized protein: chromatin immunoprecipitation-chip, cellular response to heat
- EMP65 (YER140W), Emp65p: chromatin immunoprecipitation-chip, cellular response to heat
- MAG1 (YER142C), DNA-3-methyladenine glycosylase II: chromatin immunoprecipitation-chip, cellular response to heat
- DDI1 (YER143W), Ddi1p: chromatin immunoprecipitation-chip, cellular response to heat
- UBP5 (YER144C), putative ubiquitin-specific protease UBP5: chromatin immunoprecipitation-chip, cellular response to heat
- SPI1 (YER150W), Spi1p: chromatin immunoprecipitation-chip, cellular response to heat
- OXA1 (YER154W), membrane insertase OXA1: chromatin immunoprecipitation-chip, cellular response to heat
- BEM2 (YER155C), GTPase-activating protein BEM2: chromatin immunoprecipitation-chip, cellular response to heat
- YER158C, uncharacterized protein: chromatin immunoprecipitation-chip
- CCA1 (YER168C), tRNA adenylyltransferase: chromatin immunoprecipitation-chip, cellular response to heat
- TMT1 (YER175C), trans-aconitate 3-methyltransferase: chromatin immunoprecipitation-chip, cellular response to heat
- PUG1 (YER185W), Pug1p: chromatin immunoprecipitation-chip, cellular response to heat
- DEG1 (YFL001W), pseudouridine synthase DEG1: chromatin immunoprecipitation-chip, cellular response to heat
- VTC2 (YFL004W), vacuolar transporter chaperone: chromatin immunoprecipitation-chip
- SEC4 (YFL005W), Rab family GTPase SEC4: chromatin immunoprecipitation-chip, cellular response to heat
- HXT10 (YFL011W), hexose transporter HXT10: chromatin immunoprecipitation-chip, cellular response to heat
- HSP12 (YFL014W), lipid-binding protein HSP12: chromatin immunoprecipitation-chip, cellular response to heat
- GNA1 (YFL017C), glucosamine 6-phosphate N-acetyltransferase: chromatin immunoprecipitation-chip, cellular response to heat
- LPD1 (YFL018C), dihydrolipoyl dehydrogenase: chromatin immunoprecipitation-chip, cellular response to heat
- EPL1 (YFL024C), Epl1p: chromatin immunoprecipitation-chip, cellular response to heat
- STE2 (YFL026W), alpha-factor pheromone receptor STE2: chromatin immunoprecipitation-chip, cellular response to heat
- GYP8 (YFL027C), GTPase-activating protein GYP8: chromatin immunoprecipitation-chip, cellular response to heat
- ACT1 (YFL039C), actin: chromatin immunoprecipitation-chip, cellular response to heat
- YFL040W, uncharacterized protein: chromatin immunoprecipitation-chip, cellular response to heat
- LAM5 (YFL042C), Lam5p: chromatin immunoprecipitation-chip, cellular response to heat
- IOC3 (YFR013W), Ioc3p: chromatin immunoprecipitation-chip, cellular response to heat
- IGD1 (YFR017C), Igd1p: chromatin immunoprecipitation-chip, cellular response to heat
- ATG18 (YFR021W), phosphoinositide binding protein ATG18: chromatin immunoprecipitation-chip, cellular response to heat
- ROG3 (YFR022W), Rog3p: chromatin immunoprecipitation-chip, cellular response to heat
- PES4 (YFR023W), Pes4p: chromatin immunoprecipitation-chip, cellular response to heat
- ULI1 (YFR026C), Uli1p: chromatin immunoprecipitation-chip, cellular response to heat
- MET10 (YFR030W), sulfite reductase subunit alpha: chromatin immunoprecipitation-chip, cellular response to heat
- PHO4 (YFR034C), phosphate-sensing transcription factor PHO4: chromatin immunoprecipitation-chip, cellular response to heat
- YFR035C, uncharacterized protein: chromatin immunoprecipitation-chip, cellular response to heat
- IRC6 (YFR043C), Irc6p: chromatin immunoprecipitation-chip, cellular response to heat
- YMR31 (YFR049W), alpha-ketoglutarate dehydrogenase subunit KGD4: chromatin immunoprecipitation-chip, cellular response to heat
- RET2 (YFR051C), coatomer subunit delta: chromatin immunoprecipitation-chip, cellular response to heat
- ERP6 (YGL002W), Erp6p: chromatin immunoprecipitation-chip, cellular response to heat
- CDH1 (YGL003C), Cdh1p: chromatin immunoprecipitation-chip, cellular response to heat
- PMC1 (YGL006W), calcium-transporting ATPase PMC1: chromatin immunoprecipitation-chip, cellular response to heat
- SCL1 (YGL011C), proteasome core particle subunit alpha 1: chromatin immunoprecipitation-chip, cellular response to heat
- PDR1 (YGL013C), drug-responsive transcription factor PDR1: chromatin immunoprecipitation-chip, cellular response to heat
- STT3 (YGL022W), dolichyl-diphosphooligosaccharide--protein glycosyltransferase subunit STT3: chromatin immunoprecipitation-chip, cellular response to heat
- PIB2 (YGL023C), Pib2p: chromatin immunoprecipitation-chip, cellular response to heat
- CWH41 (YGL027C), mannosyl-oligosaccharide glucosidase: chromatin immunoprecipitation-chip, cellular response to heat
- RPL30 (YGL030W), 60S ribosomal protein eL30 RPL30: chromatin immunoprecipitation-chip, cellular response to heat
- RNA15 (YGL044C), Rna15p: chromatin immunoprecipitation-chip, cellular response to heat
- RIM8 (YGL045W), Rim8p: chromatin immunoprecipitation-chip, cellular response to heat
- ALG13 (YGL047W), N-acetylglucosaminyldiphosphodolichol N-acetylglucosaminyltransferase catalytic subunit ALG13: chromatin immunoprecipitation-chip, cellular response to heat
- PYC1 (YGL062W), pyruvate carboxylase 1: chromatin immunoprecipitation-chip, cellular response to heat
- MNP1 (YGL068W), mitochondrial 54S ribosomal protein bL12m MNP1: chromatin immunoprecipitation-chip, cellular response to heat
- RPL7A (YGL076C), 60S ribosomal protein uL30 RPL7A: chromatin immunoprecipitation-chip, cellular response to heat
- MPC1 (YGL080W), pyruvate transporter MPC1: chromatin immunoprecipitation-chip, cellular response to heat
- SPC105 (YGL093W), kinetochore-microtubule binding complex subunit SPC105: chromatin immunoprecipitation-chip, cellular response to heat
- RPL28 (YGL103W), 60S ribosomal protein uL15 RPL28: chromatin immunoprecipitation-chip, cellular response to heat
- CUE3 (YGL110C), Cue3p: chromatin immunoprecipitation-chip, cellular response to heat
- NSA1 (YGL111W), ribosome biosynthesis protein NSA1: chromatin immunoprecipitation-chip, cellular response to heat
- TAF6 (YGL112C), TATA-binding protein-associated factor TAF6: chromatin immunoprecipitation-chip, cellular response to heat
- ARO5 (YGL117W), Aro5p: chromatin immunoprecipitation-chip, cellular response to heat
- CEG1 (YGL130W), mRNA guanylyltransferase: chromatin immunoprecipitation-chip, cellular response to heat
- SNT2 (YGL131C), DNA-binding E3 ubiquitin-protein ligase SNT2: chromatin immunoprecipitation-chip, cellular response to heat
- SEC27 (YGL137W), coatomer subunit beta': chromatin immunoprecipitation-chip, cellular response to heat
- HUL5 (YGL141W), ubiquitin-ubiquitin ligase HUL5: chromatin immunoprecipitation-chip, cellular response to heat
- GPI10 (YGL142C), putative glycosylphosphatidylinositol-alpha 1,2 mannosyltransferase: chromatin immunoprecipitation-chip, cellular response to heat
- MRF1 (YGL143C), Mrf1p: chromatin immunoprecipitation-chip, cellular response to heat
- INO80 (YGL150C), chromatin-remodeling ATPase INO80: chromatin immunoprecipitation-chip, cellular response to heat
- PEX14 (YGL153W), Pex14p: chromatin immunoprecipitation-chip, cellular response to heat
- CUP2 (YGL166W), Cup2p: chromatin immunoprecipitation-chip, cellular response to heat
- SUA5 (YGL169W), threonylcarbamoyladenylate synthase: chromatin immunoprecipitation-chip, cellular response to heat
- BUD13 (YGL174W), Bud13p: chromatin immunoprecipitation-chip, cellular response to heat
- EMP24 (YGL200C), Emp24p: chromatin immunoprecipitation-chip, cellular response to heat
- MCM6 (YGL201C), MCM DNA helicase complex subunit MCM6: chromatin immunoprecipitation-chip, cellular response to heat
- SPT16 (YGL207W), chromatin-remodeling protein SPT16: chromatin immunoprecipitation-chip, cellular response to heat
- MIG2 (YGL209W), Mig2p: chromatin immunoprecipitation-chip, cellular response to heat
- NCS6 (YGL211W), Ncs6p: chromatin immunoprecipitation-chip, cellular response to heat
- SKI8 (YGL213C), SKI complex subunit WD repeat protein SKI8: chromatin immunoprecipitation-chip, cellular response to heat
- SHE10 (YGL228W), She10p: chromatin immunoprecipitation-chip, cellular response to heat
- EMC4 (YGL231C), chaperone EMC4: chromatin immunoprecipitation-chip, cellular response to heat
- TAN1 (YGL232W), putative tRNA acetyltransferase: chromatin immunoprecipitation-chip, cellular response to heat
- BRR6 (YGL247W), Brr6p: chromatin immunoprecipitation-chip, cellular response to heat
- ZRT1 (YGL255W), high-affinity Zn(2+) transporter ZRT1: chromatin immunoprecipitation-chip, cellular response to heat
- MNT2 (YGL257C), alpha-1,3-mannosyltransferase MNT2: chromatin immunoprecipitation-chip, cellular response to heat
- YGL262W, uncharacterized protein: chromatin immunoprecipitation-chip, cellular response to heat
- TFG2 (YGR005C), transcription factor IIF subunit TFG2: chromatin immunoprecipitation-chip, cellular response to heat
- ECT1 (YGR007W), ethanolamine-phosphate cytidylyltransferase: chromatin immunoprecipitation-chip, cellular response to heat
- SNU71 (YGR013W), Snu71p: chromatin immunoprecipitation-chip, cellular response to heat
- YGR017W, uncharacterized protein: chromatin immunoprecipitation-chip, cellular response to heat
- MTL1 (YGR023W), Mtl1p: chromatin immunoprecipitation-chip, cellular response to heat
- ERV1 (YGR029W), flavin-linked sulfhydryl oxidase: chromatin immunoprecipitation-chip, cellular response to heat
- YGR035W-A, uncharacterized protein: chromatin immunoprecipitation-chip, cellular response to heat
- YGR045C, uncharacterized protein: chromatin immunoprecipitation-chip, cellular response to heat
- TAM41 (YGR046W), putative phosphatidate cytidylyltransferase: chromatin immunoprecipitation-chip, cellular response to heat
- MCO32 (YGR053C), Mco32p: chromatin immunoprecipitation-chip, cellular response to heat
- MUP1 (YGR055W), Mup1p: chromatin immunoprecipitation-chip, cellular response to heat
- RSC1 (YGR056W), RSC subunit protein RSC1: chromatin immunoprecipitation-chip, cellular response to heat
- LST7 (YGR057C), Lst7p: chromatin immunoprecipitation-chip, cellular response to heat
- SPR3 (YGR059W), septin SPR3: chromatin immunoprecipitation-chip, cellular response to heat
- CTT1 (YGR088W), catalase T: chromatin immunoprecipitation-chip, cellular response to heat
- NNF2 (YGR089W), Nnf2p: chromatin immunoprecipitation-chip, cellular response to heat
- ESP1 (YGR098C), separase: chromatin immunoprecipitation-chip, cellular response to heat
- TEL2 (YGR099W), Tel2p: chromatin immunoprecipitation-chip, cellular response to heat
- GTF1 (YGR102C), glutamyl-tRNA(Gln) amidotransferase subunit F: chromatin immunoprecipitation-chip, cellular response to heat
- NOP7 (YGR103W), mRNA-binding ribosome synthesis protein NOP7: chromatin immunoprecipitation-chip, cellular response to heat
- VMA21 (YGR105W), Vma21p: chromatin immunoprecipitation-chip, cellular response to heat
- CLD1 (YGR110W), carboxylic ester hydrolase: chromatin immunoprecipitation-chip, cellular response to heat
- YGR127W, uncharacterized protein: chromatin immunoprecipitation-chip, cellular response to heat
- PHB1 (YGR132C), prohibitin subunit PHB1: chromatin immunoprecipitation-chip, cellular response to heat
- PEX4 (YGR133W), E2 ubiquitin-protein ligase peroxin 4: chromatin immunoprecipitation-chip, cellular response to heat
- VPS62 (YGR141W), Vps62p: chromatin immunoprecipitation-chip, cellular response to heat
- ECL1 (YGR146C), Ecl1p: chromatin immunoprecipitation-chip
- YGR146C-A, uncharacterized protein: chromatin immunoprecipitation-chip, cellular response to heat; chromatin immunoprecipitation-chip
- CCM1 (YGR150C), Ccm1p: chromatin immunoprecipitation-chip, cellular response to heat
- GTO1 (YGR154C), omega-class glutathione transferase: chromatin immunoprecipitation-chip, cellular response to heat
- CYS4 (YGR155W), cystathionine beta-synthase CYS4: chromatin immunoprecipitation-chip, cellular response to heat
- RTS3 (YGR161C), Rts3p: chromatin immunoprecipitation-chip, cellular response to heat
- TIF4631 (YGR162W), translation initiation factor eIF4G: chromatin immunoprecipitation-chip, cellular response to heat
- GTR2 (YGR163W), Gtr2p: chromatin immunoprecipitation-chip, cellular response to heat
- PEX35 (YGR168C), Pex35p: chromatin immunoprecipitation-chip, cellular response to heat
- YGR174W-A, uncharacterized protein: chromatin immunoprecipitation-chip, cellular response to heat
- QCR9 (YGR183C), ubiquinol--cytochrome-c reductase subunit 9: chromatin immunoprecipitation-chip, cellular response to heat
- UBR1 (YGR184C), E3 ubiquitin-protein ligase UBR1: chromatin immunoprecipitation-chip, cellular response to heat
- BUB1 (YGR188C), protein kinase BUB1: chromatin immunoprecipitation-chip, cellular response to heat
- SKI6 (YGR195W), exosome non-catalytic core subunit SKI6: chromatin immunoprecipitation-chip, cellular response to heat
- PMT6 (YGR199W), dolichyl-phosphate-mannose-protein mannosyltransferase PMT6: chromatin immunoprecipitation-chip, cellular response to heat
- YGR204C-A, uncharacterized protein: chromatin immunoprecipitation-chip, cellular response to heat
- YGR210C, uncharacterized protein: chromatin immunoprecipitation-chip, cellular response to heat
- ZPR1 (YGR211W), zinc finger-containing protein ZPR1: chromatin immunoprecipitation-chip, cellular response to heat
- RPS0A (YGR214W), 40S ribosomal protein uS2 RPS0A: chromatin immunoprecipitation-chip, cellular response to heat
- RSM27 (YGR215W), mitochondrial 37S ribosomal protein mS33 RSM27: chromatin immunoprecipitation-chip, cellular response to heat
- MRPL9 (YGR220C), mitochondrial 54S ribosomal protein uL3m MRPL9: chromatin immunoprecipitation-chip, cellular response to heat
- AMA1 (YGR225W), Ama1p: chromatin immunoprecipitation-chip, cellular response to heat
- PHO81 (YGR233C), Pho81p: chromatin immunoprecipitation-chip
- YHB1 (YGR234W), flavohemoglobin: chromatin immunoprecipitation-chip
- SPG1 (YGR236C), Spg1p: chromatin immunoprecipitation-chip, cellular response to heat
- KEL2 (YGR238C), Kel2p: chromatin immunoprecipitation-chip
- PEX21 (YGR239C), Pex21p: chromatin immunoprecipitation-chip, cellular response to heat
- YGR240C-A, uncharacterized protein: chromatin immunoprecipitation-chip, cellular response to heat
- YAP1802 (YGR241C), Yap1802p: chromatin immunoprecipitation-chip, cellular response to heat
- MGA1 (YGR249W), Mga1p: chromatin immunoprecipitation-chip
- RIE1 (YGR250C), Rie1p: chromatin immunoprecipitation-chip, cellular response to heat
- MTM1 (YGR257C), Mtm1p: chromatin immunoprecipitation-chip, cellular response to heat
- BUD32 (YGR262C), serine/threonine protein kinase BUD32: chromatin immunoprecipitation-chip, cellular response to heat
- YGR266W, uncharacterized protein: chromatin immunoprecipitation-chip, cellular response to heat
- YGR273C, uncharacterized protein: chromatin immunoprecipitation-chip, cellular response to heat
- RTT102 (YGR275W), Rtt102p: chromatin immunoprecipitation-chip, cellular response to heat
- HSE1 (YHL002W), ESCRT-0 subunit protein HSE1: chromatin immunoprecipitation-chip, cellular response to heat
- ETP1 (YHL010C), Etp1p: chromatin immunoprecipitation-chip, cellular response to heat
- RPS20 (YHL015W), 40S ribosomal protein uS10 RPS20: chromatin immunoprecipitation-chip, cellular response to heat
- SBP1 (YHL034C), Sbp1p: chromatin immunoprecipitation-chip
- ECM34 (YHL043W), Ecm34p: chromatin immunoprecipitation-chip, cellular response to heat
- DFP4 (YHL044W), DUP240 family protein: chromatin immunoprecipitation-chip, cellular response to heat
- ARN2 (YHL047C), siderophore transporter: chromatin immunoprecipitation-chip, cellular response to heat
- QCR10 (YHR001W-A), ubiquinol--cytochrome-c reductase subunit 10: chromatin immunoprecipitation-chip, cellular response to heat
- TIM10 (YHR005C-A), protein transporter TIM10: chromatin immunoprecipitation-chip, cellular response to heat
- STP2 (YHR006W), Stp2p: chromatin immunoprecipitation-chip, cellular response to heat
- SOD2 (YHR008C), superoxide dismutase SOD2: chromatin immunoprecipitation-chip, cellular response to heat
- DED81 (YHR019C), asparagine--tRNA ligase DED81: chromatin immunoprecipitation-chip, cellular response to heat
- YHR020W, proline--tRNA ligase: chromatin immunoprecipitation-chip, cellular response to heat
- THR1 (YHR025W), homoserine kinase: chromatin immunoprecipitation-chip, cellular response to heat
- VMA16 (YHR026W), H(+)-transporting V0 sector ATPase subunit c'': chromatin immunoprecipitation-chip, cellular response to heat
- YHR033W, putative glutamate 5-kinase: chromatin immunoprecipitation-chip, cellular response to heat
- PIH1 (YHR034C), Pih1p: chromatin immunoprecipitation-chip, cellular response to heat
- VMA10 (YHR039C-A), H(+)-transporting V1 sector ATPase subunit G: chromatin immunoprecipitation-chip, cellular response to heat
- YHK8 (YHR048W), Yhk8p: chromatin immunoprecipitation-chip, cellular response to heat
- YHR050W-A, uncharacterized protein: chromatin immunoprecipitation-chip, cellular response to heat
- COX6 (YHR051W), cytochrome c oxidase subunit VI: chromatin immunoprecipitation-chip, cellular response to heat
- CPR2 (YHR057C), peptidylprolyl isomerase CPR2: chromatin immunoprecipitation-chip, cellular response to heat
- FYV4 (YHR059W), mitochondrial 37S ribosomal protein mS41 FYV4: chromatin immunoprecipitation-chip, cellular response to heat
- RPP1 (YHR062C), RNA-binding RNA processing protein RPP1: chromatin immunoprecipitation-chip, cellular response to heat
- YHR078W, uncharacterized protein: chromatin immunoprecipitation-chip, cellular response to heat
- LAM4 (YHR080C), Lam4p: chromatin immunoprecipitation-chip, cellular response to heat
- STE12 (YHR084W), homeodomain family transcription factor STE12: chromatin immunoprecipitation-chip, cellular response to heat
- YHR086W-A, uncharacterized protein: chromatin immunoprecipitation-chip, cellular response to heat
- RTC3 (YHR087W), Rtc3p: chromatin immunoprecipitation-chip, cellular response to heat
- TRR2 (YHR106W), thioredoxin-disulfide reductase TRR2: chromatin immunoprecipitation-chip, cellular response to heat
- UBA4 (YHR111W), Uba4p: chromatin immunoprecipitation-chip, cellular response to heat
- YHR112C, putative cystathionine beta-lyase: chromatin immunoprecipitation-chip, cellular response to heat
- APE4 (YHR113W), aspartyl aminopeptidase: chromatin immunoprecipitation-chip, cellular response to heat
- ORC6 (YHR118C), origin recognition complex subunit 6: chromatin immunoprecipitation-chip, cellular response to heat
- SET1 (YHR119W), histone methyltransferase SET1: chromatin immunoprecipitation-chip, cellular response to heat
- MSH1 (YHR120W), mismatch repair ATPase MSH1: chromatin immunoprecipitation-chip, cellular response to heat
- YHS7 (YHR127W), mRNP network protein YHS7: chromatin immunoprecipitation-chip, cellular response to heat
- ECM14 (YHR132C), putative metallocarboxypeptidase: chromatin immunoprecipitation-chip, cellular response to heat
- YHR140W, uncharacterized protein: chromatin immunoprecipitation-chip, cellular response to heat
- MTC6 (YHR151C), Mtc6p: chromatin immunoprecipitation-chip, cellular response to heat
- SPO12 (YHR152W), Spo12p: chromatin immunoprecipitation-chip, cellular response to heat
- LAM1 (YHR155W), Lam1p: chromatin immunoprecipitation-chip, cellular response to heat
- LIN1 (YHR156C), U5 snRNP complex subunit LIN1: chromatin immunoprecipitation-chip, cellular response to heat
- KEL1 (YHR158C), Kel1p: chromatin immunoprecipitation-chip, cellular response to heat
- YAP1801 (YHR161C), Yap1801p: chromatin immunoprecipitation-chip, cellular response to heat
- MPC2 (YHR162W), mitochondrial pyruvate carrier: chromatin immunoprecipitation-chip, cellular response to heat
- THP2 (YHR167W), Thp2p: chromatin immunoprecipitation-chip, cellular response to heat
- SPC97 (YHR172W), gamma-tubulin-complex subunit SPC97: chromatin immunoprecipitation-chip, cellular response to heat
- CTF8 (YHR191C), Ctf8p: chromatin immunoprecipitation-chip, cellular response to heat
- MDM31 (YHR194W), Mdm31p: chromatin immunoprecipitation-chip, cellular response to heat
- YHR214C-B, gag-pol fusion protein: chromatin immunoprecipitation-chip, cellular response to heat
- YHR214C-C, gag protein: chromatin immunoprecipitation-chip, cellular response to heat
- YHR214C-D, uncharacterized protein: chromatin immunoprecipitation-chip, cellular response to heat
- PHO12 (YHR215W), acid phosphatase PHO12: chromatin immunoprecipitation-chip, cellular response to heat
- FAA3 (YIL009W), long-chain fatty acid-CoA ligase FAA3: chromatin immunoprecipitation-chip, cellular response to heat
- PDR11 (YIL013C), ATP-binding cassette multidrug transporter PDR11: chromatin immunoprecipitation-chip, cellular response to heat
- TIM44 (YIL022W), protein translocase subunit TIM44: chromatin immunoprecipitation-chip, cellular response to heat
- EMA17 (YIL029C), Ema17p: chromatin immunoprecipitation-chip, cellular response to heat
- ULP2 (YIL031W), SUMO protease ULP2: chromatin immunoprecipitation-chip, cellular response to heat
- CAP2 (YIL034C), F-actin-capping protein subunit beta: chromatin immunoprecipitation-chip, cellular response to heat
- APQ12 (YIL040W), Apq12p: chromatin immunoprecipitation-chip, cellular response to heat
- PKP1 (YIL042C), protein kinase PKP1: chromatin immunoprecipitation-chip, cellular response to heat
- AGE2 (YIL044C), GTPase-activating protein AGE2: chromatin immunoprecipitation-chip, cellular response to heat
- YRB2 (YIL063C), Yrb2p: chromatin immunoprecipitation-chip, cellular response to heat
- RCI37 (YIL077C), Rci37p: chromatin immunoprecipitation-chip, cellular response to heat
- CAB2 (YIL083C), phosphopantothenate--cysteine ligase CAB2: chromatin immunoprecipitation-chip, cellular response to heat
- YIL102C, uncharacterized protein: chromatin immunoprecipitation-chip, cellular response to heat
- MOB1 (YIL106W), Mob1p: chromatin immunoprecipitation-chip, cellular response to heat
- HIS5 (YIL116W), histidinol-phosphate transaminase: chromatin immunoprecipitation-chip, cellular response to heat
- QDR1 (YIL120W), multidrug transporter: chromatin immunoprecipitation-chip, cellular response to heat
- QDR2 (YIL121W), cation transporter: chromatin immunoprecipitation-chip, cellular response to heat
- POG1 (YIL122W), Pog1p: chromatin immunoprecipitation-chip
- KGD1 (YIL125W), alpha-ketoglutarate dehydrogenase KGD1: chromatin immunoprecipitation-chip, cellular response to heat
- TPM2 (YIL138C), tropomyosin TPM2: chromatin immunoprecipitation-chip, cellular response to heat
- AXL2 (YIL140W), Axl2p: chromatin immunoprecipitation-chip, cellular response to heat
- RPL40A (YIL148W), ubiquitin-60S ribosomal protein eL40 RPL40A fusion protein: chromatin immunoprecipitation-chip, cellular response to heat
- UBP7 (YIL156W), ubiquitin-specific protease UBP7: chromatin immunoprecipitation-chip, cellular response to heat
- AIM20 (YIL158W), Aim20p: chromatin immunoprecipitation-chip, cellular response to heat
- SGN1 (YIR001C), Sgn1p: chromatin immunoprecipitation-chip, cellular response to heat
- MPH1 (YIR002C), 3'-5' DNA helicase: chromatin immunoprecipitation-chip, cellular response to heat
- AIM21 (YIR003W), Aim21p: chromatin immunoprecipitation-chip, cellular response to heat
- DJP1 (YIR004W), Djp1p: chromatin immunoprecipitation-chip, cellular response to heat
- SQT1 (YIR012W), Sqt1p: chromatin immunoprecipitation-chip, cellular response to heat
- VLD1 (YIR014W), Vld1p: chromatin immunoprecipitation-chip, cellular response to heat
- YIR018C-A, uncharacterized protein: chromatin immunoprecipitation-chip, cellular response to heat; chromatin immunoprecipitation-chip
- DAL81 (YIR023W), Dal81p: chromatin immunoprecipitation-chip
- PAU15 (YIR041W), seripauperin PAU15: chromatin immunoprecipitation-chip, cellular response to heat
- MAD3 (YJL013C), Mad3p: chromatin immunoprecipitation-chip, cellular response to heat
- TPH3 (YJL016W), Tph3p: chromatin immunoprecipitation-chip, cellular response to heat
- KAR2 (YJL034W), Hsp70 family ATPase KAR2: chromatin immunoprecipitation-chip, cellular response to heat
- YJL052C-A, uncharacterized protein: chromatin immunoprecipitation-chip, cellular response to heat
- TDH1 (YJL052W), glyceraldehyde-3-phosphate dehydrogenase (phosphorylating) TDH1: chromatin immunoprecipitation-chip, cellular response to heat
- ICS3 (YJL077C), Ics3p: chromatin immunoprecipitation-chip, cellular response to heat
- TAX4 (YJL083W), Tax4p: chromatin immunoprecipitation-chip, cellular response to heat
- KHA1 (YJL094C), Kha1p: chromatin immunoprecipitation-chip, cellular response to heat
- CHS6 (YJL099W), Chs6p: chromatin immunoprecipitation-chip, cellular response to heat
- LSB6 (YJL100W), 1-phosphatidylinositol 4-kinase LSB6: chromatin immunoprecipitation-chip, cellular response to heat
- SET4 (YJL105W), Set4p: chromatin immunoprecipitation-chip, cellular response to heat
- PRM10 (YJL108C), pheromone-regulated protein PRM10: chromatin immunoprecipitation-chip, cellular response to heat
- MDV1 (YJL112W), Mdv1p: chromatin immunoprecipitation-chip, cellular response to heat
- YJL132W, uncharacterized protein: chromatin immunoprecipitation-chip, cellular response to heat
- RPS21B (YJL136C), 40S ribosomal protein eS21 RPS21B: chromatin immunoprecipitation-chip, cellular response to heat
- YJL136W-A, uncharacterized protein: chromatin immunoprecipitation-chip, cellular response to heat
- ROQ1 (YJL144W), Roq1p: chromatin immunoprecipitation-chip, cellular response to heat
- CIS3 (YJL158C), Cis3p: chromatin immunoprecipitation-chip, cellular response to heat
- HSP150 (YJL159W), heat shock protein HSP150: chromatin immunoprecipitation-chip, cellular response to heat
- JJJ2 (YJL162C), Jjj2p: chromatin immunoprecipitation-chip, cellular response to heat
- HAL5 (YJL165C), protein kinase HAL5: chromatin immunoprecipitation-chip, cellular response to heat
- QCR8 (YJL166W), ubiquinol--cytochrome-c reductase subunit 8: chromatin immunoprecipitation-chip, cellular response to heat
- SWI3 (YJL176C), Swi3p: chromatin immunoprecipitation-chip, cellular response to heat
- MNN11 (YJL183W), alpha-1,6-mannosyltransferase: chromatin immunoprecipitation-chip, cellular response to heat
- RPL39 (YJL189W), 60S ribosomal protein eL39 RPL39: chromatin immunoprecipitation-chip, cellular response to heat
- ECM25 (YJL201W), Ecm25p: chromatin immunoprecipitation-chip, cellular response to heat
- OPT1 (YJL212C), oligopeptide transporter OPT1: chromatin immunoprecipitation-chip, cellular response to heat
- YJL218W, acetyltransferase: chromatin immunoprecipitation-chip, cellular response to heat

Regulator: YAP6
Regulator gene: YDR259C, Yap6p
